GPN1
Organism: Homo sapiens
Identifier: Q9HCN4
Protein name: GPN-loop GTPase 1

Regulation collected from pathway and interaction resources:
AR (Androgen receptor) regulates transcription of GPN1 [HTRIdb; PMID 20610535]
E2F4 (Transcription factor E2F4) regulates transcription of GPN1 [HTRIdb; PMID 17531812]
Binding partners, no direction known: GPN2 [HINT, HuRI, IntAct; PMID 32985767, 33961781, 32296183]; GPN3 [HINT, IntAct; PMID 25241168, 32985767, 33961781]; RPAP2 [HINT, HuRI, IntAct; PMID 33961781, 35271311, 32296183]; XPA [HPRD, SPIKE; PMID 11058119]; ZBED1 [HPRD, SPIKE; PMID 16189514, 16713569]

Intercellular roles and location: intracellular